Pentose phosphate pathway in Saccharomyces cerevisiae S288C
Subsystem of Smallbone2013 - Yeast metabolic model with modular rate law, merged with Pritchard 2002 (BioModels BIOMD0000000473), a genome-scale metabolic model of Saccharomyces cerevisiae S288C. It holds 3 reactions.
The model assigns no subsystems; reactions are grouped by the KEGG pathway of their KEGG reaction, so a group may be only a fragment of its pathway.

1. 6-phosphogluconolactonase (r_0091)
   6-O-phosphono-D-glucono-1,5-lactone ⇌ 6-phospho-D-gluconate  (cell)

2. phosphogluconate dehydrogenase (r_0889)
   6-phospho-D-gluconate + NADP(+) ⇌ carbon dioxide + D-ribulose 5-phosphate + NADPH  (cell)

3. ribulose 5-phosphate 3-epimerase (r_0984)
   D-ribulose 5-phosphate ⇌ D-xylulose 5-phosphate  (cell)